Regulated entity: TRIM37
Type: protein
Organism: Homo sapiens
Identifier: O94972
Protein name: E3 ubiquitin-protein ligase TRIM37

Curated causal relations that act on it:
Ub:E2 (complex: E2 conjugating enzyme, Ubiquitin) up-regulates the activity of TRIM37 by ubiquitination.
  Evidence (PMID 34199813; Homo sapiens): The ubiquitination process is mediated sequentially by three classes of enzymes consisting of a Ub-activating enzyme E1, a Ub-conjugating enzyme E2, and a Ub ligase E3. Ub is first activated by E1 in an adenosine 5′-triphosphate (ATP)-dependent manner t

TRIM37 (E3 ubiquitin-protein ligase TRIM37) destabilizes TRIM37 by polyubiquitination.
  Evidence (PMID 14561866; Chlorocebus aethiops, COS-1 cell): In this paper, we present data showing that TRIM37, a member of the TRIM subfamily of RING finger proteins, is autoubiquitinated in a RING domain-dependent manner. However, we feel tempted to speculate that the most likely mechanism, in which TRIM37-mediated ubiquitination could be involved, is proteasomal degradation of a target protein and, possibly, its own turnover.